MNXR186033: reaction in the MetaNetX namespace

Reaction: D-maltose [side 1] + H(+) [side 2] + N(pros)-phospho-L-histidine residue [side 2] = beta-maltose 6'-phosphate [side 2] + Protein-Histidines [side 2]
Mass and charge balanced. Transport between compartments.
Compounds:
- D-maltose (MNXM1106000; chebi:17306), C12H22O11, charge 0, SMILES OC[C@H]1O[C@H](O[C@H]2[C@H](O)[C@@H](O)C(O)O[C@@H]2CO)[C@H](O)[C@@H](O)[C@@H]1O
- H(+) (MNXM1; mnx:PROTON), H, charge 1, SMILES [H+]
- N(pros)-phospho-L-histidine residue (MNXM726468; chebi:64837), C6H6N3O4P*2, charge -2, SMILES [*]N[C@@H](CC1=CN=CN1P(=O)([O-])[O-])C([*])=O
- beta-maltose 6'-phosphate (MNXM148973; metacycM:CPD-15983), C12H21O14P, charge -2, SMILES O=P([O-])([O-])OC[C@H]1O[C@H](O[C@H]2[C@H](O)[C@@H](O)[C@H](O)O[C@@H]2CO)[C@H](O)[C@@H](O)[C@@H]1O
- Protein-Histidines (MNXM680853; seedM:cpd27934), C6H8N3O*2, charge 1, SMILES [*][NH2+][C@@H](CC1=CNC=N1)C([*])=O

The same reaction in each source database:
- ModelSEED rxn44979: Maltose [outside] + PTSH-PHOSPHORYLATED [inside] = Protein-Histidines [inside] + beta-maltose 6'-phosphate [inside]
